The role of HSP27 in the sensitivity to gemcitabine in human pancreatic cancer
The Clinical Significance of Phosphorylated Heat Shock Protein 27 (HSPB1) in Pancreatic Cancer. Mitsuru Okuno, et al. Int J Mol Sci. 2016 Jan;17(1):137. PMC4730376, Figure 1

A schematic representation of the role of HSP27 in the sensitivity to gemcitabine in human pancreatic cancer. Gemcitabine induces the phosphorylation of HSP27 via the MAPK-MAPKAPK-2 pathway and phosphorylated HSP27 leads cells to growth suppression in pancreatic cancer.

Possible Homo sapiens genes, matched automatically to the figure's text: MAPK10, MAPK11, MAPK9, LARGE1, MAPK13, HSPB1, MAPK12, MAPKAPK2, MAPK14, MAPK3, MAPK8, MAPK1
